Reaction: 2-(5Z,8Z,11Z,14Z-eicosatetraenoyl)-glycerol (MNXM1167) + O2 (MNXM735438) = 12-hydroperoxyeicosatetraenoate glyceryl ester (MNXM164054)
Mass and charge balanced.

The same reaction in each source database:
- BiGG: 12-hydroperoxyeicosatetraenoate glyceryl ester = O2 O2 + 2-Arachidonoylglycerol
- VMH: O2 + 2-Arachidonoylglycerol => 12-hydroperoxyeicosatetraenoate glyceryl ester

Names: RE2050

Source identifiers: BiGG RE2050C, BiGG RE2050R, VMH RE2050C, VMH RE2050R
MetaNetX MNXR103599
